MetaCyc pathway class: Proanthocyanidin Biosynthesis

ModelSEED biochemistry holds 13 reactions in this class.

Broader classes: Flavonoid Biosynthesis; Phenylpropanoid Derivative Biosynthesis; Secondary Metabolite Biosynthesis

Reactions placed directly in the class:
rxn21053 | RXN-10693.c | 3 H+ + Anthocyanidins <=> CPD-10414
rxn21046 | RXN-10691.c | CPD-10359 + CPD-10414 <=> 2 H+ + PA-N
rxn21054 | RXN-9723.c | 5 H+ + Ephdine <=> (-)-Epigallocatechin | EC 1.3.1.77
rxn21055 | RXN-9724.c | 4 H+ + Pelargonidin <=> epi-Afzelechin | EC 1.3.1.77
rxn37029 | RXN-10693.c.metaexp.CPD-591_CPD-7630 | 5 H+ + IdB 1027 <=> (-)-Epicatechin
rxn21050 | RXN-10692.c | CPD-11512 <=> CPD-10359
rxn43402 | unnamed reaction | UDP-glucose + CPD-10359 <=> UDP + H+ + 2R-3S-Flavan-3-O-glucosides
rxn47395 | unnamed reaction | O2 + 6 H+ + 2R-3S-Flavan-3-O-glucosides + 2R-3R-Flavan-3-O-glucosides <=> 2 H2O + 2 beta-D-Glucose + PA-N
rxn43292 | unnamed reaction | CPD-10414 + 2 NAD-P-OR-NOP <=> 2 H+ + 2 NADH-P-OR-NOP + 3-OH-Anthocyanidins
rxn45950 | unnamed reaction | CPD-19723 <=> H2O + 3-OH-Anthocyanidins
rxn46039 | unnamed reaction | UDP-glucose + CPD-10414 <=> UDP + H+ + 2R-3R-Flavan-3-O-glucosides | EC 2.4.1.M12
rxn48050 | unnamed reaction | H2O + NADP + CPD-10359 <=> NADPH + H+ + CPD-11512
rxn48203 | unnamed reaction | O2 + 2-Oxoglutarate + CPD-11512 <=> H2O + CO2 + Succinate + CPD-19723